Organism: Homo sapiens

Regulation collected from pathway and interaction resources:
- ACVR1 (Activin receptor type-1) acts on [this gene product] [HPRD, PhosphoPoint; PMID 15761153]
- BMPR1B (Bone morphogenetic protein receptor type-1B) acts on [this gene product] [HPRD, PhosphoPoint; PMID 15761153]
- MTOR (Serine/threonine-protein kinase mTOR) acts on [this gene product] [HPRD, InnateDB, PhosphoPoint, SPIKE; PMID 16098514]
- TGFBR1 (TGF-beta receptor type-1) acts on [this gene product] [HPRD, PhosphoPoint; PMID 15761153]
- Binding partners, no direction known: PRKAB2 [HuRI, IntAct; PMID 24722188, 25416956, 32296183]; TXNL4A [HINT, HPRD, SPIKE; PMID 20368287, 16189514]

Intercellular roles and location: intracellular

Target: RHEBL1
Identifier: Q8TAI7
Protein name: GTPase RhebL1